OptFlux repository model iTZ479: Vitamin B6 Metabolism
Organism: Thermotoga maritima MSB8
1 reaction and 2 genes.

reaction | equation | compartment | EC | gene rule | PMID
PLPS: Pyridoxal-5-phosphate synthase | Glyceraldehyde 3-phosphate + L-Glutamine + alpha-D-Ribose 5-phosphate → L-Glutamate + H+ + 3 H2O + Phosphate + Pyridoxal 5'-phosphate | cytoplasm | - | TM_0472 and TM_0473 | -